9-(6-aminopyridin-3-yl)-1-(3-(trifluoromethyl)phenyl)benzo(h)(1,6)naphthyridin-2(1H)-one
Mus musculus, Comparative Toxicogenomics Database, MeSH C558529

9-(6-aminopyridin-3-yl)-1-(3-(trifluoromethyl)phenyl)benzo(h)(1,6)naphthyridin-2(1H)-one results in decreased activity of protein:
- Mtor (PMID 22789543)

Interactions in context:
- ALDH5A1 gene mutant form results in increased susceptibility to 9-(6-aminopyridin-3-yl)-1-(3-(trifluoromethyl)phenyl)benzo(h)(1,6)naphthyridin-2(1H)-one (PMID 29031482)
- [ALDH5A1 gene mutant form results in increased susceptibility to 9-(6-aminopyridin-3-yl)-1-(3-(trifluoromethyl)phenyl)benzo(h)(1,6)naphthyridin-2(1H)-one] which results in increased abundance of Superoxides (PMID 29031482)
- [Crizotinib co-treated with 9-(6-aminopyridin-3-yl)-1-(3-(trifluoromethyl)phenyl)benzo(h)(1,6)naphthyridin-2(1H)-one] results in increased cleavage of CASP3 protein (PMID 22789543)
- [bisphenol A co-treated with 9-(6-aminopyridin-3-yl)-1-(3-(trifluoromethyl)phenyl)benzo(h)(1,6)naphthyridin-2(1H)-one] results in increased expression of SQSTM1 protein (PMID 34186417)

Effects on cell and tissue processes:
- 9-(6-aminopyridin-3-yl)-1-(3-(trifluoromethyl)phenyl)benzo(h)(1,6)naphthyridin-2(1H)-one results in increased protein lipidation, in Myoblasts, Cell Line (PMID 34186417)
- [bisphenol A co-treated with 9-(6-aminopyridin-3-yl)-1-(3-(trifluoromethyl)phenyl)benzo(h)(1,6)naphthyridin-2(1H)-one] results in increased protein lipidation, in Myoblasts, Cell Line (PMID 34186417)
